Increase, Mutations leads to Increase, Cancer
Key event relationship 899, AOP-Wiki
Upstream event: Increase, Mutations
Downstream event: Increase, Cancer

Part of:
- Alkylation of DNA leading to cancer 1 (AOP 139)
- Alkylation of DNA leading to cancer 2 (AOP 141)